superpathway of roquefortine, meleagrin and neoxaline biosynthesis

13 reactions in ModelSEED biochemistry, ordered through shared intermediates.

1. unnamed reaction (rxn42181): 2 ATP + L-Tryptophan + L-Histidine => 2 PPi + 2 AMP + 2 H+ + HTD
2. cytochrome P450 dependent histidyltryptophanyldiketopiperazine oxidoreductase (rxn40809): O2 + Reduced flavin + HTD <=> 2 H2O + H+ + Flavin + DHTD
3. unnamed reaction (rxn41966): DMAPP + DHTD => PPi + roquefortine C
4. unnamed reaction (rxn43431): 2 O2 + 2 Reduced flavin + roquefortine C <=> 3 H2O + 2 H+ + 2 Flavin + glandicoline A
5. unnamed reaction (rxn46424): O2 + Reduced flavin + glandicoline A <=> H2O + H+ + Flavin + glandicoline B
6. unnamed reaction (rxn47693): S-Adenosyl-L-methionine + glandicoline B <=> S-Adenosyl-homocysteine + H+ + meleagrin
7. unnamed reaction (rxn41854): S-Adenosyl-L-methionine + N1-hydroxy-roquefortine C <=> S-Adenosyl-homocysteine + H+ + roquefortine F
8. unnamed reaction (rxn43178): O2 + Reduced flavin + roquefortine F <=> H2O + H+ + Flavin + neoxaline
9. unnamed reaction (rxn42622): DMAPP + HTD => PPi + roquefortine D
10. cytochrome P450 dependent roquefortine D oxidoreductase (rxn43761): O2 + Reduced flavin + roquefortine D <=> 2 H2O + H+ + Flavin + roquefortine C
11. unnamed reaction (rxn44657): O2 + Reduced flavin + roquefortine C <=> H2O + H+ + Flavin + N1-hydroxy-roquefortine C
12. unnamed reaction (rxn47397): O2 + Reduced flavin + N1-hydroxy-roquefortine C <=> 2 H2O + H+ + Flavin + roquefortine L
13. unnamed reaction (rxn44088): O2 + Reduced flavin + roquefortine L <=> H2O + H+ + Flavin + glandicoline B

Classes: Alkaloid Biosynthesis; Nitrogen-Containing Secondary Compound Biosynthesis; Secondary Metabolite Biosynthesis

Contains: meleagrin biosynthesis; neoxaline biosynthesis; roquefortine C biosynthesis